(2S,4S)-4-amino-2-hydroxy-2-methylpentanedioic acid (cpd35136) in ModelSEED biochemistry

formula C6H10NO5, charge -1, mass 176.149; SMILES CC(O)(C[C@H]([NH3+])C(=O)[O-])C(=O)[O-]; InChIKey ONTAOGAXMOTXQW-FWRGRRDFSA-M

Synonyms: 4-hydroxy-4-methyl glutamate; 4-hydroxy-4-methyl-L-glutamate; gamma-hydroxy-gamma-methylglutamate

MetaCyc CPD-15319

Formed in:
- CPD-187 + L-Amino-Acids <=> 2-Oxo-carboxylates + (2S,4S)-4-amino-2-hydroxy-2-methylpentanedioic acid (rxn41307)
Consumed in:
- ATP + (2S,4S)-4-amino-2-hydroxy-2-methylpentanedioic acid + CPD-18282 <=> PPi + AMP + H+ + ACP + 3-[(2R)-3,5-dioxo-4-[(2E.4S,6S,8E,10E,12E)-4,6,12-trimethyltetradeca-2,8,10,12-tetraenoyl]pyrrolidin-2-yl]-2-hydroxy-2-methylpropanoate (rxn45722)
- ATP + 8 NADPH + 3 S-Adenosyl-L-methionine + 11 H+ + 8 Malonyl-CoA + (2S,4S)-4-amino-2-hydroxy-2-methylpentanedioic acid => 6 H2O + 8 NADP + 8 CoA + 8 CO2 + PPi + AMP + 3 S-Adenosyl-homocysteine + (2S)-3-[(2S)-3,5-dioxo-4-[(2E,4R,6R,8E,10E,12E)-4,6,12-trimethyltetradeca-2,8,10,12-tetraenoyl]pyrrolidin-2-yl]-2-hydroxy-2-methylpropanoate (rxn57715)